# MurE/MurF fusion protein
KEGG ortholog K15792
Symbol: murEF
EC: 6.3.2.13, 6.3.2.10

Reactions catalysed
  ATP + UDP-N-acetylmuramoyl-L-alanyl-D-glutamate + meso-2,6-Diaminoheptanedioate <=> ADP + Orthophosphate + UDP-N-acetylmuramoyl-L-alanyl-gamma-D-glutamyl-meso-2,6-diaminopimelate (R02788)
  ATP + UDP-N-acetylmuramoyl-L-alanyl-gamma-D-glutamyl-meso-2,6-diaminopimelate + D-Alanyl-D-alanine <=> ADP + Orthophosphate + UDP-N-acetylmuramoyl-L-alanyl-D-glutamyl-6-carboxy-L-lysyl-D-alanyl-D-alanine (R04617)

Pathways
  Lysine biosynthesis (map00300)
  Peptidoglycan biosynthesis (map00550)
  Metabolic pathways (map01100)

Functional classification
  KEGG Orthology (KO) > Brite Hierarchies > Protein families: metabolism > Peptidoglycan biosynthesis and degradation proteins
  Enzymes > 6. Ligases > 6.3  Forming carbon-nitrogen bonds > 6.3.2  Acid-D-amino-acid ligases (peptide synthases) > 6.3.2.10  UDP-N-acetylmuramoyl-tripeptide---D-alanyl-D-alanine ligase
  Enzymes > 6. Ligases > 6.3  Forming carbon-nitrogen bonds > 6.3.2  Acid-D-amino-acid ligases (peptide synthases) > 6.3.2.13  UDP-N-acetylmuramoyl-L-alanyl-D-glutamate---2,6-diaminopimelate ligase
  Peptidoglycan biosynthesis and degradation proteins > Precursor biosynthesis > Amino acid ligase

Cross-references
  COG: COG0769 COG0770
  GO: 0008765 0008766
